HOXC11 (homeobox C11)
Homo sapiens, HTRIdb

Content: experimentally verified transcription factor binding to human genes, grouped by technique and paper

Electrophoretic Mobility Shift Assay, PMID 9582375 (1):
LCT
